# monophenol,L-dopa:oxygen oxidoreductase
KEGG reaction R02383

Equation
Tyramine + Oxygen + NADH + H+ <=> Dopamine + NAD+ + H2O

Compounds
H2O (C00001, H2O)
NAD+ (C00003, C21H28N7O14P2)
NADH (C00004, C21H29N7O14P2)
Oxygen (C00007, O2)
H+ (C00080, H)
Tyramine (C00483, C8H11NO)
Dopamine (C03758, C8H11NO2)

Substrate-product pairs
NAD+ / NADH (RC00001)
Tyramine / Dopamine (RC00046)

Pathways
Isoquinoline alkaloid biosynthesis (map00950)
Biosynthesis of secondary metabolites (map01110)

Enzymes
tyrosinase (EC 1.14.18.1)
(EC 1.14.13.-)

Orthologs
tyrosinase (TYR, K00505): human TYR

Comment
tyramine monooxygenase
Ref:1. Meth Enzymol 1987; 142: 165-169
